Curated model of A. baumannii ATCC 19606 (BioModels MODEL2406250008): Fatty acid biosynthesis (decanoic acid
Organism: Acinetobacter baumannii ATCC 19606 = CIP 70.34 = JCM 6841
1 reaction and 8 genes.

- Acetyl-[acyl-carrier protein] + 4 Malonyl-[acyl-carrier protein] + 8 NADPH => 8 NADP+ + Decanoyl-[acp] + 4 CO2 + 4 Acyl-carrier protein in the cytoplasm. synthesis of decanoyl-[acyl-carrier protein] (EC 1.1.1.100, 1.3.1.9, 2.3.1.41, 2.3.1.180, 4.2.1.-), encoded by PROKKA_03462 and PROKKA_00604 and (PROKKA_03267 or PROKKA_02588 or PROKKA_02772 or PROKKA_00377) and PROKKA_00091 and PROKKA_02657.